Regulator: PYCARD (PYD and CARD domain containing)
Species: Homo sapiens
Database: CollecTRI2
Regulator class: candidate transcription cofactor
Content: signed links from curated resources and from text mining of abstracts (ExTRI2); counts in brackets are statements of an increase or a decrease

Activated targets (49):
- VEGFA (vascular endothelial growth factor A): ExTRI2 (2 up, 0 down); PMID 25853951, 26037810
- CD44 (CD44 molecule (IN blood group)): ExTRI2; PMID 30922413
- NLRP3 (NLR family pyrin domain containing 3): ExTRI2 (9 up, 0 down); PMID 32402506, 36717480, 30853521, 29855523, 22647887, 31028857, 27768771, 31333677 and 2 more
- HMGB1 (high mobility group box 1): ExTRI2 (7 up, 0 down); PMID 23408710, 30853521, 29884910, 20802146
- CASP8 (caspase 8): ExTRI2; PMID 16715133
- MBP (myelin basic protein): ExTRI2; PMID 27625295
- CXCL10 (C-X-C motif chemokine ligand 10): ExTRI2; PMID 24484406
- RIPK2 (receptor interacting serine/threonine kinase 2): ExTRI2 (2 up, 0 down); PMID 22828789
- SNCA (synuclein alpha): ExTRI2 (2 up, 0 down); PMID 36740674
- IL18 (interleukin 18): ExTRI2 (9 up, 0 down); PMID 22331066, 37375830, 25085021, 21331573, 36851476, 33072119, 28072632, 36847822 and 5 more
- CXCL8 (C-X-C motif chemokine ligand 8): ExTRI2 (4 up, 0 down); PMID 19494289, 16777061, 15701651, 27925206
- CASP9 (caspase 9): ExTRI2; PMID 28056049
- GSDMD (gasdermin D): ExTRI2; PMID 36127465
- TGFB1 (transforming growth factor beta 1): ExTRI2 (2 up, 0 down); PMID 24624895, 30053444, 29042658
- FLT1 (fms related receptor tyrosine kinase 1): ExTRI2; PMID 26037810
- AIM2 (absent in melanoma 2): ExTRI2 (3 up, 1 down); PMID 29855523, 31333677, 31028857, 27768771, 37647255, 23864729
- IFNG (interferon gamma): ExTRI2; PMID 17878377
- BCL2L11 (BCL2 like 11): ExTRI2; PMID 19223547
- MAPT (microtubule associated protein tau): ExTRI2 (2 up, 0 down); PMID 30721409
- CXCL3 (C-X-C motif chemokine ligand 3): ExTRI2 (2 up, 0 down); PMID 32402506, 24484406
- ITGAM (integrin subunit alpha M): ExTRI2; PMID 24164497
- MUC5AC (mucin 5AC, oligomeric mucus/gel-forming): ExTRI2; PMID 35227133
- AGO2 (argonaute RISC catalytic component 2): ExTRI2; PMID 37963060
- CD34 (CD34 molecule): ExTRI2; PMID 33856928
- CSF2 (colony stimulating factor 2): ExTRI2; PMID 24164497
- IL1A (interleukin 1 alpha): ExTRI2 (4 up, 0 down); PMID 34080091, 26808616
- CCL2 (C-C motif chemokine ligand 2): ExTRI2; PMID 24484406
- IDO1 (indoleamine 2,3-dioxygenase 1): ExTRI2 (3 up, 1 down); PMID 33098156, 30053444
- DMD (dystrophin): ExTRI2; PMID 32659370
- IL1B (interleukin 1 beta): ExTRI2 (68 up, 6 down); PMID 15020601, 21352397, 27199506, 32402506, 31421660, 23209696, 27864235, 24158569 and 64 more
- LEP (leptin): ExTRI2; PMID 27925206
- NLRP1 (NLR family pyrin domain containing 1): ExTRI2 (3 up, 0 down); PMID 22665479, 25404286, 33856730
- ODC1 (ornithine decarboxylase 1): ExTRI2; PMID 8439991
- EGF (epidermal growth factor): ExTRI2; PMID 25853951
- IL17A (interleukin 17A): ExTRI2 (3 up, 0 down); PMID 24164497, 30848861
- NRG1 (neuregulin 1): ExTRI2; PMID 27625295
- EGR2 (early growth response 2): ExTRI2; PMID 27625295
- MMP10 (matrix metallopeptidase 10): ExTRI2; PMID 36305000
- CASP7 (caspase 7): ExTRI2 (2 up, 0 down); PMID 19509280, 18667412
- MMP3 (matrix metallopeptidase 3): ExTRI2; PMID 29042658
- IL10 (interleukin 10): ExTRI2 (2 up, 1 down); PMID 30053444, 25251560, 21718313
- TP53 (tumor protein p53): ExTRI2 (2 up, 1 down); PMID 36077447, 26093088, 32210710
- NELFCD (negative elongation factor complex member C/D): ExTRI2; PMID 30622742
- ERBB3 (erb-b2 receptor tyrosine kinase 3): ExTRI2; PMID 27625295
- LAMP1 (lysosome associated membrane protein 1): ExTRI2; PMID 32444423
- TNF (tumor necrosis factor): ExTRI2 (2 up, 0 down); PMID 32402506, 23226468
- LCN2 (lipocalin 2): ExTRI2; PMID 37240031
- NLRP11 (NLR family pyrin domain containing 11): ExTRI2; PMID 32832566
- CASP1 (caspase 1): ExTRI2 (37 up, 0 down); PMID 23064768, 32402506, 26893104, 12656673, 22180671, 28778433, 16585594, 17696608 and 30 more

Repressed targets (16):
- ICAM1 (intercellular adhesion molecule 1): ExTRI2; PMID 25704431
- CCL3 (C-C motif chemokine ligand 3): ExTRI2; PMID 26818951
- BCL2 (BCL2 apoptosis regulator): ExTRI2; PMID 29459573
- PECAM1 (platelet and endothelial cell adhesion molecule 1): ExTRI2 (1 up, 1 down); PMID 25704431, 33856928
- CTNNB1 (catenin beta 1): ExTRI2; PMID 33719604
- MAPK1 (mitogen-activated protein kinase 1): ExTRI2 (1 up, 1 down); PMID 19482829, 30594967, 21487011
- IL6 (interleukin 6): ExTRI2 (2 up, 3 down); PMID 32402506, 25704431, 29112105, 32747023, 23064768, 24484406
- CDKN1A (cyclin dependent kinase inhibitor 1A): ExTRI2; PMID 32210710
- IL5 (interleukin 5): ExTRI2; PMID 24627407
- AKR1B1 (aldo-keto reductase family 1 member B): ExTRI2; PMID 9550452
- MMP13 (matrix metallopeptidase 13): ExTRI2; PMID 33719604
- CCL5 (C-C motif chemokine ligand 5): ExTRI2; PMID 23302887
- FGF2 (fibroblast growth factor 2): ExTRI2; PMID 22920724
- PRMT8 (protein arginine methyltransferase 8): ExTRI2; PMID 37963060
- SRC (SRC proto-oncogene, non-receptor tyrosine kinase): ExTRI2; PMID 29459573
- DUSP10 (dual specificity phosphatase 10): ExTRI2; PMID 21487011

Targets with no sign in the literature, given a positive sign by the database's default rules (12):
- DNAH8 (dynein axonemal heavy chain 8): ExTRI2; PMID 15479242
- DOCK2 (dedicator of cytokinesis 2): ExTRI2; PMID 22194672
- EGLN1 (egl-9 family hypoxia inducible factor 1): ExTRI2; PMID 32883954
- HIF1A (hypoxia inducible factor 1 subunit alpha): ExTRI2; PMID 32883954
- IRGM (immunity related GTPase M): ExTRI2; PMID 33208442
- KLK3 (kallikrein related peptidase 3): ExTRI2; PMID 32581402
- PTGS2 (prostaglandin-endoperoxide synthase 2): ExTRI2; PMID 22828789
- SLC1A4 (solute carrier family 1 member 4): ExTRI2; PMID 8910405
- SLC1A5 (solute carrier family 1 member 5): ExTRI2; PMID 8910405
- TGFB3 (transforming growth factor beta 3): ExTRI2; PMID 29042658
- TIMP1 (TIMP metallopeptidase inhibitor 1): ExTRI2; PMID 29042658
- TSLP (thymic stromal lymphopoietin): ExTRI2; PMID 30760333
